Pathway figure: Comprehensive review on modulation of SIRT1 signaling pathways in the immune system of COVID‐19 patients by phytotherapeutic melatonin and epigallocatechin‐3‐gallate
Paper: A comprehensive review on modulation of SIRT1 signaling pathways in the immune system of COVID‐19 patients by phytotherapeutic melatonin and epigallocatechin‐3‐gallate. Vineeta Chattree, et al. J Food Biochem. 2022 Jun 3 :e14259. PMC9347991, F3
Text mining of the figure suggests these Homo sapiens genes: SIRT1, TLR4, HMGB1, NLRP3, IL1B
Text mining of the figure suggests these Mus musculus genes: Sirt1, Tlr4, Hmgb1, Nlrp3

Caption: Melatonin inhibits oxidative stress, apoptosis, and inflammation by boosting antioxidants via activation of SIRT1. Melatonin inhibits early virus replication or 3CLpro which aids in fighting against viral infection. Melatonin exerts its anti‐inflammatory properties by stimulating sirtuin proteins, inhibiting activation of TLR4, and reducing the levels of pro‐inflammatory cytokines from hyperinflammatory macrophages through downregulation of NF‐kB signaling. SIRT1 in association with melatonin scavenges the production of ROS and RNS by increasing antioxidants and thereby reduces the damage produced by oxidative stress. Melatonin leads to the downregulation of inducible nitric oxide synthase and cyclooxygenase‐2 which further decreases inflammation via. the NF‐kB signaling pathway. Sirtuins, an Nrf2 promoter, in the presence of melatonin inhibit the inflammasome NLRP3 activity, inhibiting pyroptosis and preventing airway inflammation. SIRT1 activates interferon‐stimulated genes (ISG), which activates nuclear HMGB1, resulting in the generation of the antiviral effect of melatonin. 3CLpro, 3C‐like protease; ACE2 Receptor, angiotensin‐converting enzyme‐2; ALI, acute lung injury; ARDS, acute respiratory distress syndrome; IL‐1R, interleukin‐1 receptor; IL‐1β, interleukin 1 beta; IL‐6, interleukin 6; ISG, interferon‐stimulated genes; MAPK pathway, mitogen‐activated protein kinase; NF‐kB, nuclear factor‐kappa‐light‐chain‐enhancer of activated B cells; NLRP3 Inflammasome, NLR family pyrin domain containing 3 inflammasome; Nrf2, nuclear factor erythroid 2‐related factor 2; Nuclear HMGB1, nuclear high mobility group box protein 1; Pro IL‐1β, pro interleukin 1 beta; RNS, reactive nitrogen species; ROS, reactive oxygen species; SARS‐CoV‐2 Virus, severe acute respiratory syndrome coronavirus 2; SIRT1, sirtuin 1; TLR4, toll‐like receptor 4; TNFR, tumor necrosis factor receptor; TNF‐α, tumor necrosis factor‐alpha; Type 1 IFN, type I interferons.
